Relations of Homo sapiens PFKFB3 in Recon X, through Pathway Commons
These relations were computed from reaction records, so a cited paper may support only one of the underlying steps.

PFKFB3 catalyses a step that follows the step catalysed by ACSS1 [PMID 7061426, 7150652, 8717435, 16906315]; ACSS2 [PMID 7061426, 7150652, 8717435, 16906315]; ACSS3 [PMID 7061426, 7150652, 8717435, 16906315]; FBP2 [PMID 2837207, 3052289, 7574501, 9382095, 9464277, 9678974 and 3 more]; GNPDA1 [PMID 2837207, 3052289, 7574501, 9438414, 9464277, 9714720 and 5 more]; GNPDA2 [PMID 2837207, 3052289, 7574501, 9438414, 9464277, 9714720 and 5 more]; GPI [PMID 819039, 2241164, 8530082, 17499765, 19064002]; HK1; HK2; HK3; HKDC1; MPI [PMID 17499765]; TALDO1 [PMID 2837207, 3052289, 7574501, 8300619, 9464277, 10095107 and 4 more]; TKT [PMID 2837207, 3052289, 7574501, 8419340, 9357955, 9464277 and 3 more]; TKTL2 [PMID 17499765].
PFKFB3 catalyses a step that precedes the step catalysed by ALDH5A1 [PMID 4276999, 11945275]; GFPT1 [PMID 1460020, 10198162, 11842094, 17499765]; GFPT2 [PMID 1460020, 10198162, 11842094, 17499765]; GPI [PMID 819039, 2241164, 8530082, 17499765, 19064002]; KIAA0319 [PMID 4276999, 11945275]; MPI [PMID 17499765]; PFKL [PMID 17499765, 22923583]; PFKM [PMID 4241008, 17499765]; PFKP [PMID 4241008, 17499765]; TALDO1; TKT; TKTL2.
PFKFB3 controls consumption of D-fructose 6-phosphate(2-); beta-D-fructofuranose 2,6-bisphosphate(4-) [PMID 17499765].
PFKFB3 controls production of D-fructose 6-phosphate(2-); beta-D-fructofuranose 2,6-bisphosphate(4-) [PMID 17499765].